EC 2.4.1.300: cyanidin 3-O-glucoside 7-O-glucosyltransferase (acyl-glucose) (BRENDA)
Reaction: 1-O-vanilloyl-beta-D-glucose + cyanidin 3-O-beta-D-glucoside = vanillate + cyanidin 3,7-di-O-beta-D-glucoside
Class: Transferases > Glycosyltransferases > Hexosyltransferases
Synonyms: AA7GT, AAGT, acyl-glucose-dependent anthocyanin 7-O-glucosyltransferase, acyl-glucose-dependent glucosyltransferase, anthocyanin 7-O-glucosyltransferase, Dg AA7GT
MetaCyc pathways: cyanidin diglucoside biosynthesis (acyl-glucose dependent); delphinidin diglucoside biosynthesis (acyl-glucose dependent); pelargonidin diglucoside biosynthesis (acyl-glucose dependent)

Protein:
- Delphinium grandiflorum [Matsuba 2010]
- A0A060PLD9 (glycoside hydrolase family 1); Campanula medium [Miyahara 2014]
- AA7GT (E3W9M3); Delphinium grandiflorum [Nishizaki 2014]
- X5II88, X5IYJ8; Delphinium grandiflorum [Ishii 2017]

Natural substrates and products:
- 1-O-vanilloyl-beta-D-glucose + cyanidin 3-O-beta-D-glucoside -> vanillate + cyanidin 3,7-di-O-beta-D-glucoside; Delphinium grandiflorum [Matsuba 2010]

Substrates and products:
- no substrates: cyanidin, cyanidin 3,5-O-diglucoside, pelargonidin, delphinidin, kaempferol, kaempferol 3-O-glucoside, naringenin, apigenin; Campanula medium [Miyahara 2014]
- substrate specificity, overview. AA7GT uses various acyl-glucose molecules, including benzoyl-glucose derivatives (C6-C1-glucoses) and 1-O-beta-hydroxycinnamoyl-glucoses (HCAGs, C6-C3-glucoses) but not flavonoid glucosides (C6-C3-C6-glucoses), as donor substrates, but it shows a strict acceptor preference for anthocyanidin 3-glucoside, 3-galactoside, and 3-malylglucoside and shows no preferences for other flavonoids or phenolic compounds. No activity with 1-O-beta-D-vanillyl-galactose, 4-nitropheny-glucoside, arbutin, salicin, populin, eleutheroside B, phloridzin, glucovanillin, esculin, kaempferol 3-glucoside, kaempferol 7-neohesperidoside, apigenin 7-glucoside, naringenin 7-glucoside, daidzin, indican. And no activity with kaempferol, kaempferol 3-glucoside, apigenin, apigenin 7-glucoside, naringenin, naringenin 7-glucoside, cyanidin, cyanidin 3,5-glucoside, cyanidin 3,7-glucosside, pelargonidin, delphinidin, (+) catechin, (-) epicatechin, 1-naphtol, 2-naphtol, NAA, indole acetic acid, 7-hydroxy-4-methylcoumarin, 7-hydroxy-6-methoxycoumarin, salicylic acid, phloroglucin; Delphinium grandiflorum [Matsuba 2010]
- 1-O-4-coumaroyl-beta-D-glucose + cyanidin 3-O-beta-D-glucoside -> 4-coumarate + cyanidin 3,7-di-O-beta-D-glucoside; Delphinium grandiflorum [Matsuba 2010]
- 1-O-4-hydroxybenzoyl-beta-D-glucose + cyanidin 3-O-beta-D-glucoside -> 4-hydroxybenzoate + cyanidin 3,7-di-O-beta-D-glucoside (1-O-4-hydroxybenzoyl-beta-D-glucose is the best donor substrate); Delphinium grandiflorum [Matsuba 2010]
- 1-O-4-hydroxybenzoyl-beta-D-glucose + delphinidin 3-rutinoside-7-(6-(4-hydroxybenzoyl)-glucoside) -> 4-hydroxybenzoate + delphinidin 3-rutinoside-7-(6-(4-(glucosyl)-oxybenzoyl)-glucoside); Delphinium grandiflorum [Ishii 2017]
- 1-O-4-hydroxybenzoyl-beta-D-glucose + delphinidin 3-rutinoside-7-(6-(p-hydroxybenzoyl)-glucoside) -> 4-hydroxybenzoate + delphinidin 3-rutinoside-7-(6-(4-(glucosyl)-oxybenzoyl)-glucoside); Delphinium grandiflorum [Ishii 2017]
- 1-O-caffeoyl-beta-D-glucose + cyanidin 3-O-beta-D-glucoside -> caffeate + cyanidin 3,7-di-O-beta-D-glucoside; Delphinium grandiflorum [Matsuba 2010]
- 1-O-feruloyl-beta-D-glucose + cyanidin 3-O-beta-D-glucoside -> ferulate + cyanidin 3,7-di-O-beta-D-glucoside; Delphinium grandiflorum [Matsuba 2010]
- 1-O-isovanilloyl-beta-D-glucose + cyanidin 3-O-beta-D-glucoside -> isovanillate + cyanidin 3,7-di-O-beta-D-glucoside; Delphinium grandiflorum [Matsuba 2010]
- 1-O-vanilloyl-beta-D-glucose + cyanidin 3-O-beta-D-(6-O-malylglucoside) -> vanillate + cyanidin 3-O-beta-((6-O-malyl)-D-glucosyl)-7-O-beta-D-glucoside; Delphinium grandiflorum [Matsuba 2010]
- 1-O-vanilloyl-beta-D-glucose + cyanidin 3-O-beta-D-galactoside -> vanillate + cyanidin 3,7-di-O-beta-D-galactoside; Delphinium grandiflorum [Matsuba 2010]
- 1-O-vanilloyl-beta-D-glucose + cyanidin 3-O-beta-D-glucoside -> vanillate + cyanidin 3,7-di-O-beta-D-glucoside (no activity with 1-O-vanilloyl-alpha-D-glucose); Delphinium grandiflorum [Matsuba 2010]
- 1-O-vanilloyl-beta-D-glucose + delphinidin 3-O-beta-D-glucoside -> vanillate + delphinidin 3,7-di-O-beta-D-glucoside; Delphinium grandiflorum [Matsuba 2010]
- 1-O-vanilloyl-beta-D-glucose + pelargonidin 3-O-(6-O-malyl)-beta-D-glucoside -> vanillate + pelargonidin 3-O-(6-O-malyl)-beta-D-glucosyl-7-O-beta-D-glucoside; Delphinium grandiflorum [Matsuba 2010]
- 1-O-vanilloyl-beta-D-glucose + pelargonidin 3-O-beta-D-glucoside -> vanillate + pelargonidin 3,7-di-O-beta-D-glucoside; Delphinium grandiflorum [Matsuba 2010]
- 4-hydroxybenzoyl-beta-D-glucose + cyanidin 3-O-beta-D-galactoside -> 4-hydroxybenzoic acid + cyanidin 3-O-beta-D-galactoside-7-O-beta-D-glucoside (3.6% of the activity with cyanidin 3-O-rutinoside); Campanula medium [Miyahara 2014]
- 4-hydroxybenzoyl-beta-D-glucose + cyanidin 3-O-beta-D-glucoside -> 4-hydroxybenzoic acid + cyanidin 3,7-di-O-beta-D-glucoside (10.3% of the activity with cyanidin 3-O-rutinoside); Campanula medium [Miyahara 2014]
- 4-hydroxybenzoyl-beta-D-glucose + cyanidin 3-O-rutinoside -> 4-hydroxybenzoic acid + cyanidin 3-O-rutinoside-7-O-beta-D-glucoside (72.7% of the activity with caffeoyl-beta-D-glucose); Campanula medium [Miyahara 2014]
- 4-hydroxybenzoyl-beta-D-glucose + delphinidin 3-O-beta-D-glucoside -> 4-hydroxybenzoic acid + delphinidin 3,7-di-O-beta-D-glucoside (7.8% of the activity with cyanidin 3-O-rutinoside); Campanula medium [Miyahara 2014]
- 4-hydroxybenzoyl-beta-D-glucose + delphinidin 3-O-rutinoside -> 4-hydroxybenzoic acid + delphinidin 3-O-rutinoside-7-O-beta-D-glucoside; Delphinium grandiflorum [Nishizaki 2014]
- 4-hydroxybenzoyl-beta-D-glucose + delphinidin 3-O-rutinoside -> 4-hydroxybenzoic acid + delphinidin 3-O-rutinoside-7-O-beta-D-glucoside (95% of the activity with cyanidin 3-O-rutinoside); Campanula medium [Miyahara 2014]
- 4-hydroxybenzoyl-beta-D-glucose + pelargonidin 3-O-beta-D-glucoside -> 4-hydroxybenzoic acid + pelargonidin 3,7-di-O-beta-D-glucoside (26.2% of the activity with cyanidin 3-O-rutinoside); Campanula medium [Miyahara 2014]
- caffeoyl-beta-D-glucose + cyanidin 3-O-rutinoside -> caffeate + cyanidin 3-O-rutinoside-7-O-glucoside; Campanula medium [Miyahara 2014]
- feruloyl-beta-D-glucose + cyanidin 3-O-rutinoside -> ferulate + cyanidin 3-O-rutinoside-7-O-beta-D-glucoside (98.5% of the activity with caffeoyl-beta-D-glucose); Campanula medium [Miyahara 2014]
- isovanillyl-beta-D-glucose + cyanidin 3-O-rutinoside -> isovanillate + cyanidin 3-O-rutinoside-7-O-beta-D-glucoside (12.3% of the activity with caffeoyl-beta-D-glucose); Campanula medium [Miyahara 2014]
- p-coumaroyl-beta-D-glucose + cyanidin 3-O-rutinoside -> p-coumarate + cyanidin 3-O-rutinoside-7-O-beta-D-glucoside (96.2% of the activity with caffeoyl-beta-D-glucose); Campanula medium [Miyahara 2014]
- sinapoyl-beta-D-glucose + cyanidin 3-O-rutinoside -> sinapoate + cyanidin 3-O-rutinoside-7-O-beta-D-glucoside; Campanula medium [Miyahara 2014]
- vanillyl-glucose + cyanidin 3-O-rutinoside -> vanillate + cyanidin 3-O-rutinoside-7-O-beta-D-glucoside (59.1% of the activity with caffeoyl-beta-D-glucose); Campanula medium [Miyahara 2014]

KM:
- 0.0229 mM for cyanidin 3-O-beta-D-glucoside (pH 5.0, 30°C, recombinant enzyme); Delphinium grandiflorum [Matsuba 2010]
- 0.2608 mM for 1-O-vanilloyl-beta-D-glucose (pH 5.0, 30°C, recombinant enzyme); Delphinium grandiflorum [Matsuba 2010]

kcat:
- 0.1 s-1 for 1-O-vanilloyl-beta-D-glucose (pH 5.0, 30°C, recombinant enzyme); Delphinium grandiflorum [Matsuba 2010]
- 0.17 s-1 for cyanidin 3-O-beta-D-glucoside (pH 5.0, 30°C, recombinant enzyme); Delphinium grandiflorum [Matsuba 2010]

Function:
- evolution (the enzyme belongs to the glycoside hydrolase family 1, molecular phylogenetic tree based on amino acid sequences, overview); Delphinium grandiflorum [Matsuba 2010]
- physiological function (blue colors of delphinium are derived from cyanodelphin that has three modifications of glucose moieties and two of 4-hydroxybenzoyl residues compared with violdelphin. Isoforms AA7BG-GT1 and AA7BG-GT2 add the second glucosyl residue); Delphinium grandiflorum [Ishii 2017]
- physiological function (cultivar Cassis Pink accumulates delphinidin 3-O-rutinoside due to a defect in AA7GT expression or function); Delphinium grandiflorum [Nishizaki 2014]
- physiological function (in delphinium petals, an acyl-glucose, 1-O-beta-D-vanillyl-glucose, acts as the donor molecule in the glucosyl transfer reaction at the 7 position of anthocyanin); Delphinium grandiflorum [Matsuba 2010]

Localisation:
- vacuole; Delphinium grandiflorum [Matsuba 2010]

Source tissue:
- the enzyme expression is restricted to petals, no activity in leaves and stems, overview; Delphinium grandiflorum [Matsuba 2010]
- flower (sole source, peak level of expression at the middle stage of floral development); Campanula medium [Miyahara 2014]
- petal; Delphinium grandiflorum [Matsuba 2010]
- sepal; Delphinium grandiflorum [Ishii 2017]

pH optimum:
- 6; Delphinium grandiflorum [Matsuba 2010]

Temperature optimum:
- 30 °C; Delphinium grandiflorum [Matsuba 2010]

Cloning:
- transient expression as GFP-tagged protein in onion epidermal cells using the CaMV 35S promoter; Delphinium grandiflorum [Matsuba 2010]

Names used:
- AA7BT-GT1; Delphinium grandiflorum [Ishii 2017]
- AA7BT-GT2; Delphinium grandiflorum [Ishii 2017]
- AA7GT; Delphinium grandiflorum [Matsuba 2010, Nishizaki 2014]
- AAGT; Campanula medium [Miyahara 2014]
- acyl-glucose-dependent anthocyanin 7-O-glucosyltransferase; Delphinium grandiflorum [Matsuba 2010]
- acyl-glucose-dependent glucosyltransferase; Delphinium grandiflorum [Matsuba 2010]
- anthocyanin 7-O-glucosyltransferase; Campanula medium [Miyahara 2014]
- Dg AA7GT; Delphinium grandiflorum [Matsuba 2010]

References:
[Matsuba 2010] Matsuba, Y.; Sasaki, N.; Tera, M.; Okamura, M.; Abe, Y.; Okamoto, E.; Nakamura, H.; Funabashi, H.; Takatsu, M.; Saito, M.; Matsuoka, H.; Nagasawa, K.; Ozeki, Y. A novel glucosylation reaction on anthocyanins catalyzed by acyl-glucose-dependent glucosyltransferase in the petals of carnation and delphinium (2010), Plant Cell, 22, 3374-3389.
[Nishizaki 2014] Nishizaki, Y.; Sasaki, N.; Yasunaga, M.; Miyahara, T.; Okamoto, E.; Okamoto, M.; Hirose, Y., Ozeki, Y. Identification of the glucosyltransferase gene that supplies the p-hydroxybenzoyl-glucose for 7-polyacylation of anthocyanin in delphinium (2014), J. Exp. Bot., 65, 2495-2506.
[Miyahara 2014] Miyahara, T.; Tani, T.; Takahashi, M.; Nishizaki, Y.; Ozeki, Y.; Sasaki, N. Isolation of anthocyanin 7-O-glucosyltransferase from Canterbury bells (Campanula medium) (2014), Plant Biotechnol., 31, 555-559.
[Ishii 2017] Ishii, I.; Sakaguchi, K.; Fujita, K.; Ozeki, Y.; Miyahara, T. A double knockout mutant of acyl-glucose-dependent anthocyanin glucosyltransferase genes in Delphinium grandiflorum (2017), J. Plant Physiol., 216, 74-78 .